2-Oxo-6-aminocaproate (cpd02074) in ModelSEED biochemistry

formula C6H11NO3, charge 0, mass 145.0; SMILES [NH3+]CCCCC(=O)C(=O)[O-]; InChIKey GWENQMVPLJAMAE-UHFFFAOYSA-N

Synonyms: 2-keto-6-aminocaproate; 2-oxo-6-aminohexanoate; 6-Amino-2-oxohexanoate; 6-amino-2-oxohexanoate; 6-ammonio-2-oxohexanoate; 6-azaniumyl-2-oxohexanoate; alpha-keto-epsilon-aminocaproate; alpha-keto-epsilon-aminohexanoate

KEGG C03239; MetaCyc 2-KETO-6-AMINO-CAPROATE; ChEBI 58183; BiGG 6a2ohxnt

Formed in:
- H2O + O2 + L-Lysine => NH3 + H2O2 + 2-Oxo-6-aminocaproate (rxn00310, EC 1.4.3.14)
- H2O + 2-Oxo-6-acetamidocaproate <=> Acetate + 2-Oxo-6-aminocaproate (rxn02915, EC 3.5.1.17)
- 2-Oxoglutarate + D-Lysine <=> 2-Oxo-6-aminocaproate + D-Amino acid (rxn06264, EC 2.6.1.21)
- 2-Oxoglutarate + D-Lysine <=> L-Glutamate + 2-Oxo-6-aminocaproate (rxn11943, EC 2.6.1.21)
- D-Lysine + 2-Oxo acid <=> 2-Oxo-6-aminocaproate + D-Amino acid (rxn11968, EC 2.6.1.21)
- 2-Oxoglutarate + D-Lysine <=> D-Glutamate + 2-Oxo-6-aminocaproate (rxn12743)
- Pyruvate + D-Lysine <=> D-Alanine + 2-Oxo-6-aminocaproate (rxn12744)
- H2O + O2 + D-Lysine => NH3 + H2O2 + 2-Oxo-6-aminocaproate (rxn42530)
- 2-Oxoglutarate + L-Lysine <=> L-Glutamate + 2-Oxo-6-aminocaproate (rxn44879)
Consumed in:
- 2-Oxo-6-aminocaproate => H2O + H+ + delta1-Piperideine-2-carboxylate (rxn02916)
- H2O2 + 2-Oxo-6-aminocaproate => H2O + CO2 + 5-Aminopentanoate (rxn24718)